Pathway figure: High-Throughput 3D Screening Reveals Differences in Drug Sensitivities between Culture Models of JIMT1 Breast Cancer Cells
Paper: High-Throughput 3D Screening Reveals Differences in Drug Sensitivities between Culture Models of JIMT1 Breast Cancer Cells. Vesa Hongisto, et al. PLoS One. 2013;8(10):e77232. PMC3806867, F5
Candidate Homo sapiens genes, from OCR of the figure and alias matching: IGFBP5, ID1, ITGA5, H19, ITGB1, FSCN1, KLK3, ETV4, LAMP2, EMP1, LTBP3, COL5A1, NDRG1, CD47, NOTCH1, WNT5B, PCK2, VIM, PLAT, TIMP3, PMEPA1, TAGLN, PTEN, SPARC, RAB31, SLPI, S100P
Candidate Mus musculus genes, from OCR of the figure and alias matching: Igfbp5, Id1, Itga5, H19, Itgb1, Fscn1, Etv4, Lamp2, Emp1, Ltbp3, Col5a1, Ndrg1, Cd47, Notch1, Wnt5b, Pck2, Vim, Plat, Timp3, Pmepa1, Tagln, Pten, Sparc, Rab31, Slpi

Caption: The most significantly altered upstream regulator in xenograft compared to 2D according to IPA; the HER2 pathway with arrows pointing to the top five changing genes shown in Table 1. Genes in red were upregulated in xenografts, and genes in green were downregulated. The 200 most upregulated and the 200 most downregulated genes in the xenografts compared to the 2D cultures were subjected to IPA analysis using the log-fold differences in expression as comparison values.
